MNXR194532: reaction in the MetaNetX namespace

Reaction: tachysterol 3 = hnu + previtamin D3
Not balanced or not checked.
Compounds:
- tachysterol 3 (MNXM21968; chebi:166835), C27H44O, charge 0, SMILES CC1=C(/C=C/C2=CCC[C@]3(C)[C@@H]([C@H](C)CCCC(C)C)CC[C@@H]23)C[C@@H](O)CC1
- hnu (MNXM517; chebi:30212)
- previtamin D3 (MNXM727723; chebi:8403), C27H44O, charge 0, SMILES CC1=C(/C=C\C2=CCC[C@]3(C)[C@@H]([C@H](C)CCCC(C)C)CC[C@@H]23)C[C@@H](O)CC1

The same reaction in each source database:
- Rhea 65980: previtamin D3 + hnu = tachysterol 3
